AMOT: pathway-derived functional interactions
Reactome functional interaction network. Organism: Homo sapiens.

AMOT acts on [activation, same complex, shared input] WWTR1, YAP1.
AMOT acts on [activation] LATS2, MOB1A, MOB1B.
AMOT is functionally linked, without direction, to [same complex, shared input] CDH11, CTNNB1, CTNND1.